MNXR186491: reaction in the MetaNetX namespace

Reaction: 2 FERRICYTOCHROME-B5 (MNXM726595) + 7-dehydrocholesterol (MNXM730454) + 2 H2O (WATER) = 2 FERROCYTOCHROME-B5 (MNXM726613) + O2 (MNXM735438) + lathosterol (MNXM810)
Not balanced or not checked.
Compounds:
- FERRICYTOCHROME-B5 (MNXM726595; seedM:cpd27029), C34H30FeN4O4*, charge -1, SMILES [*][Fe-]123N4C5=CC6=C(C=C)C(C)=C(C=C7C(C)=C(CCC(=O)[O-])C(=[N+]71)[CH+]C1=C(CCC(=O)[O-])C(C)=C(C=C4C(C=C)=C5C)N12)N63
- 7-dehydrocholesterol (MNXM730454; chebi:17759), C27H44O, charge 0, SMILES CC(C)CCC[C@@H](C)[C@H]1CC[C@H]2C3=CC=C4C[C@@H](O)CC[C@]4(C)[C@H]3CC[C@]12C
- H2O (WATER; mnx:WATER), H2O, charge 0, SMILES [H]O[H]
- FERROCYTOCHROME-B5 (MNXM726613; seedM:cpd27031), C34H30FeN4O4*, charge -2, SMILES [*][Fe-2]123N4C5=CC6=C(C=C)C(C)=C(C=C7C(C)=C(CCC(=O)[O-])C(=[N+]71)[CH+]C1=C(CCC(=O)[O-])C(C)=C(C=C4C(C=C)=C5C)N12)N63
- O2 (MNXM735438; chebi:15379), O2, charge 0, SMILES O=O
- lathosterol (MNXM810; chebi:17168), C27H46O, charge 0, SMILES CC(C)CCC[C@@H](C)[C@H]1CC[C@H]2C3=CC[C@H]4C[C@@H](O)CC[C@]4(C)[C@H]3CC[C@]12C

The same reaction in each source database:
- ModelSEED rxn45763: O2 + 2 H+ + Lathosterol + 2 FERROCYTOCHROME-B5 = 2 H2O + Provitamin D3 + 2 FERRICYTOCHROME-B5
